Hierarchy: ICD-11 International Classification of Diseases (part 2 of 21)
KEGG BRITE hierarchy br08411

02 Neoplasms:
    2A31 Refractory neutropaenia
    2A32 Refractory thrombocytopenia
    2A33 Refractory anaemia with ring sideroblasts
    2A34 Refractory cytopenia with multi-lineage dysplasia
    2A35 Refractory anaemia with excess of blasts
    2A36 Myelodysplastic syndrome with isolated del(5q)
    2A37 Myelodysplastic syndrome, unclassifiable
    2A38 Refractory cytopenia of childhood
    2A3Y Other specified myelodysplastic syndromes
    2A3Z Myelodysplastic syndromes, unspecified
  Myelodysplastic and myeloproliferative neoplasms
    2A40 Chronic myelomonocytic leukaemia
    2A41 Atypical chronic myeloid leukaemia, BCR-ABL1-negative
    2A42 Juvenile myelomonocytic leukaemia
      2A42.0 Juvenile myelomonocytic leukaemia in complete remission
      2A42.Y Other specified juvenile myelomonocytic leukaemia
      2A42.Z Juvenile myelomonocytic leukaemia, unspecified
    2A43 Refractory anaemia with ring sideroblasts associated with marked thrombocytosis
    2A44 Myeloproliferative and myelodysplastic disease, unclassifiable
    2A4Y Other specified myelodysplastic and myeloproliferative neoplasms
    2A4Z Myelodysplastic and myeloproliferative neoplasms, unspecified
  Myeloid or lymphoid neoplasms with eosinophilia and abnormalities of PDGFRA, PDGFRB or FGFR1
    2A50 Myeloid or lymphoid neoplasm associated with PDGFRA rearrangement
    2A51 Myeloid neoplasm associated with PDGFRB rearrangement
    2A52 Myeloid or lymphoid neoplasms with FGFR1 abnormalities
    2A5Z Myeloid or lymphoid neoplasms with eosinophilia and abnormalities of PDGFRA, PDGFRB or FGFR1, unspecified
  2A60 Acute myeloid leukaemias and related precursor neoplasms
    2A60.0 Acute myeloid leukaemia with recurrent genetic abnormalities
    2A60.1 Acute myeloid leukaemia with myelodysplasia-related changes
    2A60.2 Therapy-related myeloid neoplasms
      2A60.20 Therapy related acute myeloid leukaemia or myelodysplastic syndrome
      2A60.2Y Other specified therapy-related myeloid neoplasms
      2A60.2Z Therapy-related myeloid neoplasms, unspecified
    2A60.3 Acute myeloid leukaemia, not elsewhere classified by criteria of other types
      2A60.30 Acute myeloid leukaemia with minimal differentiation
      2A60.31 Acute myeloid leukaemia without maturation
      2A60.32 Acute myeloid leukaemia with maturation
      2A60.33 Acute myelomonocytic leukaemia
      2A60.34 Acute monoblastic or monocytic leukaemia
      2A60.35 Acute erythroid leukaemia
      2A60.36 Acute megakaryoblastic leukaemia
      2A60.37 Acute basophilic leukaemia
      2A60.38 Acute panmyelosis with myelofibrosis
      2A60.39 Myeloid sarcoma
      2A60.3Y Other specified acute myeloid leukaemia, not elsewhere classified by criteria of other types
      2A60.3Z Acute myeloid leukaemia, unspecified
    2A60.4 Myeloid proliferation associated with Down syndrome
      2A60.40 Transient abnormal myelopoiesis
      2A60.41 Myeloid leukaemia associated with Down syndrome
      2A60.4Y Other specified myeloid proliferation associated with Down syndrome
      2A60.4Z Myeloid proliferation associated with Down syndrome, unspecified
    2A60.5 Blastic plasmacytoid dendritic cell neoplasm
    2A60.Y Other specified acute myeloid leukaemias and related precursor neoplasms
    2A60.Z Acute myeloid leukaemias and related precursor neoplasms, unspecified
  2A61 Acute leukaemias of ambiguous lineage
  Precursor lymphoid neoplasms
    2A70 Precursor B-lymphoblastic neoplasms
      2A70.0 B lymphoblastic leukaemia or lymphoma, not elsewhere classified
      2A70.1 B lymphoblastic leukaemia or lymphoma with t(9:22) (q34;q11.2); BCR-ABL1
      2A70.Y Other B-lymphoblastic leukaemia/lymphoma with recurrent genetic abnormalities
    2A71 Precursor T-lymphoblastic neoplasms
    2A7Z Precursor lymphoid neoplasms, unspecified
  Mature B-cell neoplasms
    2A80 Follicular lymphoma
      2A80.0 Follicular lymphoma grade 1
      2A80.1 Follicular lymphoma grade 2
      2A80.2 Follicular lymphoma grade 3
      2A80.3 Primary cutaneous follicle centre lymphoma
      2A80.4 Paediatric type follicular lymphoma
      2A80.5 Follicular lymphoma in situ
      2A80.6 Follicular lymphoma of small intestine
      2A80.Y Other specified follicular lymphoma
      2A80.Z Follicular lymphoma, unspecified
    2A81 Diffuse large B-cell lymphomas
      2A81.0 Primary mediastinal large B-cell lymphoma
      2A81.1 Intravascular large B-cell lymphoma
      2A81.2 Plasmablastic lymphoma
      2A81.3 Lymphomatoid granulomatosis
      2A81.4 T-cell/histiocyte rich large B-cell lymphoma
      2A81.5 Primary diffuse large B-cell lymphoma of central nervous system
      2A81.6 Epstein-Barr Virus-positive diffuse large B-cell lymphoma of the elderly
      2A81.7 Diffuse large B-cell lymphoma associated with chronic inflammation
      2A81.8 ALK-positive large B-cell lymphoma
      2A81.9 Primary effusion lymphoma
      2A81.A Primary cutaneous diffuse large B-cell lymphoma, leg type
      2A81.Y Other specified diffuse large B-cell lymphomas
      2A81.Z Diffuse large B-cell lymphoma, not otherwise specified
    2A82 Mature B-cell neoplasm with leukaemic behaviour
      2A82.0 Chronic lymphocytic leukaemia or small lymphocytic lymphoma
        2A82.00 Chronic lymphocytic leukaemia of B-cell type
        2A82.0Y Other specified chronic lymphocytic leukaemia or small lymphocytic lymphoma
        2A82.0Z Chronic lymphocytic leukaemia or small lymphocytic lymphoma, unspecified
      2A82.1 B-cell prolymphocytic leukaemia
        2A82.10 B-cell prolymphocytic leukaemia in complete remission
        2A82.1Y Other specified b-cell prolymphocytic leukaemia
        2A82.1Z B-cell prolymphocytic leukaemia, unspecified
      2A82.2 Hairy-cell leukaemia
      2A82.3 Splenic B-cell lymphoma or leukaemia, unclassifiable
      2A82.Y Other specified mature B-cell neoplasm with leukaemic behaviour
      2A82.Z Mature B-cell neoplasm with leukaemic behaviour, unspecified
    2A83 Plasma cell neoplasms
      2A83.0 Monoclonal gammopathy of undetermined significance
      2A83.1 Plasma cell myeloma
      2A83.2 Solitary plasmacytoma
      2A83.3 Extraosseous plasmacytoma
      2A83.4 Plasma cell leukaemia
      2A83.5 Monoclonal immunoglobulin deposition disease
        2A83.50 Heavy chain deposition disease
        2A83.51 Light and heavy chain deposition disease
        2A83.52 Light chain deposition disease
      2A83.Y Other specified plasma cell neoplasms
      2A83.Z Plasma cell neoplasm, unspecified
    2A84 Heavy chain diseases or malignant immunoproliferative diseases
      2A84.0 Alpha heavy chain disease
      2A84.1 Gamma heavy chain disease
      2A84.2 Mu heavy chain disease
      2A84.Y Other specified malignant immunoproliferative diseases
      2A84.Z Heavy chain diseases, unspecified
    2A85 Other specified mature B-cell neoplasms or lymphoma
      2A85.0 Nodal marginal zone lymphoma
      2A85.1 Extranodal marginal zone B-cell lymphoma of mucosa-associated lymphoid tissue of stomach
      2A85.2 Extranodal marginal zone B-cell lymphoma, primary site skin
      2A85.3 Extranodal marginal zone B-cell lymphoma, primary site excluding stomach or skin
      2A85.4 Lymphoplasmacytic lymphoma
      2A85.5 Mantle cell lymphoma
      2A85.6 Burkitt lymphoma including Burkitt leukaemia
      2A85.Y Further specified mature B-cell neoplasms or lymphoma
    2A86 B-cell lymphoma, mixed features
      2A86.0 Malignant lymphoma of B cell type, not elsewhere classified
      2A86.1 B-cell lymphoma unclassifiable with features intermediate between Burkitt lymphoma and diffuse large B-cell lymphoma
      2A86.2 B-cell lymphoma unclassifiable with features intermediate between classical Hodgkin lymphoma and diffuse large B-cell lymphoma
      2A86.Y Other specified B-cell lymphoma, mixed features
      2A86.Z B-cell lymphoma, mixed features, unspecified
    2A8Z Mature B-cell neoplasms, unspecified
  Mature T-cell or NK-cell neoplasms
    2A90 Mature T-cell lymphoma, specified types, nodal or systemic
      2A90.0 T-cell prolymphocytic leukaemia
      2A90.1 T-cell large granular lymphocytic leukaemia
      2A90.2 Chronic lymphoproliferative disorders of NK-cells
      2A90.3 Aggressive NK cell leukaemia
      2A90.4 Systemic Epstein-Barr Virus-positive T-cell lymphoma of childhood
      2A90.5 Adult T-cell lymphoma or leukaemia, human T-cell lymphotropic virus type 1-associated
      2A90.6 Extranodal NK/T-cell lymphoma, nasal type
      2A90.7 Enteropathy associated T-cell lymphoma
      2A90.8 Hepatosplenic T-cell lymphoma
      2A90.9 Angioimmunoblastic T-cell lymphoma
      2A90.A Anaplastic large cell lymphoma, ALK-positive
      2A90.B Anaplastic large cell lymphoma, ALK-negative
      2A90.C Peripheral T-cell lymphoma, not otherwise specified
    Mature T-cell or NK-cell lymphomas and lymphoproliferative disorders, primary cutaneous specified types
      2B00 Subcutaneous panniculitis-like T-cell lymphoma
      2B01 Mycosis fungoides
      2B02 Sézary syndrome
      2B03 Primary cutaneous CD30-positive T-cell lymphoproliferative disorders
        2B03.0 Primary cutaneous CD30-positive anaplastic large cell lymphoma
        2B03.1 Lymphomatoid papulosis
      2B0Y Other specified primary cutaneous mature T-cell or NK-cell lymphomas and lymphoproliferative disorders
      2B0Z Primary cutaneous T-cell lymphoma of undetermined or unspecified type
    2B2Y Other specified mature T-cell or NK-cell neoplasms
    2B2Z Mature T-cell or NK-cell neoplasms, unspecified
  2B30 Hodgkin lymphoma
    2B30.0 Nodular lymphocyte predominant Hodgkin lymphoma
    2B30.1 Classical Hodgkin lymphoma
      2B30.10 Nodular sclerosis classical Hodgkin lymphoma
      2B30.11 Lymphocyte-rich classical Hodgkin lymphoma
      2B30.12 Mixed cellularity classical Hodgkin lymphoma
      2B30.13 Lymphocyte depleted classical Hodgkin lymphoma
      2B30.1Z Classical Hodgkin lymphoma, unspecified
    2B30.Z Hodgkin lymphoma, unspecified
  2B31 Histiocytic or dendritic cell neoplasms
    2B31.0 Juvenile xanthogranuloma
    2B31.1 Histiocytic sarcoma
    2B31.2 Langerhans cell histiocytosis
      2B31.20 Langerhans cell histiocytosis involving the skin
      2B31.2Y Other specified Langerhans cell histiocytosis
      2B31.2Z Langerhans cell histiocytosis, unspecified
    2B31.3 Langerhans cell sarcoma
    2B31.4 Interdigitating dendritic cell sarcoma
    2B31.5 Follicular dendritic cell sarcoma
    2B31.6 Indeterminate cell histiocytosis
    2B31.7 Fibroblastic reticular cell tumour
    2B31.Y Other specified histiocytic or dendritic cell neoplasms
    2B31.Z Histiocytic or dendritic cell neoplasms, unspecified
  2B32 Immunodeficiency-associated lymphoproliferative disorders
    2B32.0 Post-transplant lymphoproliferative disorder, early lesion
    2B32.1 Reactive plasmacytic hyperplasia
    2B32.2 Post-transplant lymphoproliferative disorder, Infectious mononucleosis-like
    2B32.3 Polymorphic post-transplant lymphoproliferative disorder
    2B32.Y Other specified immunodeficiency-associated lymphoproliferative disorders
    2B32.Z Immunodeficiency-associated lymphoproliferative disorders, unspecified
  2B33 Malignant haematopoietic neoplasms without further specification
    2B33.0 Acute leukaemia, not elsewhere classified
    2B33.1 Myeloid leukaemia
    2B33.2 Chronic myeloid leukaemia, not elsewhere classified
    2B33.3 Lymphoid leukaemia, not elsewhere classified
    2B33.4 Leukaemia, unspecified
    2B33.5 Malignant lymphoma, not elsewhere classified
    2B33.Y Other malignant haematopoietic neoplasms without further specification
  2B3Z Neoplasms of haematopoietic or lymphoid tissues, unspecified
Malignant neoplasms, except primary neoplasms of lymphoid, haematopoietic, central nervous system or related tissues
  Malignant neoplasms, stated or presumed to be primary, of specified sites, except of lymphoid, haematopoietic, central nervous system or related tissues
    Malignant mesenchymal neoplasms
      2B50 Chondrosarcoma, primary site
        2B50.0 Chondrosarcoma of bone or articular cartilage of limbs
        2B50.1 Chondrosarcoma of bone or articular cartilage of pelvis
        2B50.2 Chondrosarcoma of bone or articular cartilage of ribs, sternum or clavicle
        2B50.Y Chondrosarcoma of bone or articular cartilage of other specified sites
        2B50.Z Chondrosarcoma of bone or articular cartilage of unspecified sites
      2B51 Osteosarcoma, primary site
        2B51.0 Osteosarcoma of bone or articular cartilage of jaw
        2B51.1 Osteosarcoma of bone or articular cartilage of limbs
        2B51.2 Osteosarcoma of bone or articular cartilage of pelvis
        2B51.Y Osteosarcoma of bone or articular cartilage of other specified sites
        2B51.Z Osteosarcoma of bone or articular cartilage of unspecified sites
      2B52 Ewing sarcoma, primary site
        2B52.0 Ewing sarcoma of bone or articular cartilage of limbs
        2B52.1 Ewing sarcoma of bone or articular cartilage of pelvis
        2B52.2 Ewing sarcoma of bone or articular cartilage of ribs
        2B52.3 Ewing sarcoma of soft tissue
        2B52.Y Ewing sarcoma of bone or articular cartilage of other specified sites
        2B52.Z Ewing sarcoma of bone or articular cartilage of unspecified sites
      2B53 Fibroblastic or myofibroblastic tumour, primary site
        2B53.0 Myxofibrosarcoma, primary site
        2B53.1 Fibroblastic or myofibroblastic tumour of skin
        2B53.Y Other specified fibroblastic or myofibroblastic tumour, primary site
        2B53.Z Fibroblastic or myofibroblastic tumour, primary site, unspecified
      2B54 Undifferentiated pleomorphic sarcoma, primary site
        2B54.0 Undifferentiated pleomorphic sarcoma of skin
        2B54.1 Undifferentiated pleomorphic sarcoma of retroperitoneum or peritoneum
        2B54.Y Undifferentiated pleomorphic sarcoma, other specified primary site
        2B54.Z Undifferentiated pleomorphic sarcoma, unspecified primary site
      2B55 Rhabdomyosarcoma, primary site
        2B55.0 Rhabdomyosarcoma of the oral cavity or pharynx
        2B55.1 Rhabdomyosarcoma of respiratory or intrathoracic organs
        2B55.2 Rhabdomyosarcoma of male genital organs
        2B55.Y Rhabdomyosarcoma, other specified primary site
        2B55.Z Rhabdomyosarcoma, unspecified primary site
      2B56 Angiosarcoma, primary site
        2B56.0 Angiosarcoma of heart
        2B56.1 Angiosarcoma of skin
        2B56.2 Angiosarcoma of breast
        2B56.3 Angiosarcoma of liver
        2B56.Y Angiosarcoma, other specified primary site
        2B56.Z Angiosarcoma, unspecified primary site
      2B57 Kaposi sarcoma, primary site
        2B57.0 Kaposi sarcoma of lung
        2B57.1 Kaposi sarcoma of skin
        2B57.2 Kaposi sarcoma of gastrointestinal sites
        2B57.Y Kaposi sarcoma of other specified primary sites
        2B57.Z Kaposi sarcoma of unspecified primary site
      2B58 Leiomyosarcoma, primary site
        2B58.0 Leiomyosarcoma of retroperitoneum or peritoneum
        2B58.1 Leiomyosarcoma of uterus
        2B58.2 Leiomyosarcoma of stomach
        2B58.Y Leiomyosarcoma, other specified primary site
        2B58.Z Leiomyosarcoma, unspecified primary site
      2B59 Liposarcoma, primary site
        2B59.0 Liposarcoma of soft tissue of limb
        2B59.1 Liposarcoma of retroperitoneum or peritoneum
        2B59.2 Liposarcoma of male genital organs
        2B59.Y Liposarcoma, other specified primary site
        2B59.Z Liposarcoma, unspecified primary site
      2B5A Synovial sarcoma, primary site
        2B5A.0 Synovial sarcoma of soft tissues of limb
        2B5A.1 Synovial sarcoma of respiratory or intra-thoracic organs
        2B5A.Y Synovial sarcoma, other specified primary site
        2B5A.Z Synovial sarcoma, unspecified primary site
      2B5B Gastrointestinal stromal tumour, primary site
        2B5B.0 Gastrointestinal stromal tumour of stomach
        2B5B.1 Gastrointestinal stromal tumour of small intestine
        2B5B.Y Gastrointestinal stromal tumour of other gastrointestinal sites
        2B5B.Z Gastrointestinal stromal tumour of unspecified gastrointestinal sites
      2B5C Endometrial stromal sarcoma, primary site
      2B5D Malignant mixed epithelial mesenchymal tumour, primary site
        2B5D.0 Malignant mixed epithelial mesenchymal tumour of ovary
        2B5D.1 Malignant mixed epithelial and mesenchymal tumour of corpus uteri
        2B5D.Y Malignant mixed epithelial mesenchymal tumour, other specified primary site
        2B5D.Z Malignant mixed epithelial mesenchymal tumour, unspecified primary site
      2B5E Malignant nerve sheath tumour of peripheral nerves or autonomic nervous system, primary site
      2B5F Sarcoma, not elsewhere classified, primary site
        2B5F.0 Sarcoma, not elsewhere classified of uterus
        2B5F.1 Sarcoma, not elsewhere classified of retroperitoneum or peritoneum
          2B5F.10 Myosarcomas of omentum
          2B5F.1Y Other specified sarcoma, not elsewhere classified of retroperitoneum or peritoneum
          2B5F.1Z Sarcoma, not elsewhere classified of retroperitoneum or peritoneum, unspecified
        2B5F.2 Sarcoma, not elsewhere classified of other specified sites
        2B5F.3 Sarcoma, not elsewhere classified, primary site unknown
      2B5G Myosarcoma of uterus, part not specified
      2B5H Well differentiated lipomatous tumour, primary site
      2B5J Malignant miscellaneous tumours of bone or articular cartilage of other or unspecified sites
      2B5K Unspecified malignant soft tissue tumours or sarcomas of bone or articular cartilage of other or unspecified sites
      2B5Y Other specified malignant mesenchymal neoplasms
      2B5Z Malignant mesenchymal neoplasm of unspecified type
    Malignant neoplasms of lip, oral cavity or pharynx
      2B60 Malignant neoplasms of lip
        2B60.0 Basal cell carcinoma of lip
        2B60.1 Squamous cell carcinoma of lip
        2B60.Y Other specified malignant neoplasms of lip
        2B60.Z Malignant neoplasms of lip, unspecified
      2B61 Malignant neoplasms of base of tongue
        2B61.0 Squamous cell carcinoma of the base of the tongue
        2B61.Y Other specified malignant neoplasms of base of tongue
        2B61.Z Malignant neoplasms of base of tongue, unspecified
      2B62 Malignant neoplasms of other or unspecified parts of tongue
        2B62.0 Squamous cell carcinoma of other or unspecified parts of tongue
        2B62.1 Malignant neoplasms of lingual tonsil
          2B62.10 Squamous cell carcinoma of lingual tonsil
          2B62.1Y Other specified malignant neoplasms of lingual tonsil
          2B62.1Z Malignant neoplasms of lingual tonsil, unspecified
        2B62.Y Other specified malignant neoplasms of other or unspecified parts of tongue
        2B62.Z Malignant neoplasms of other or unspecified parts of tongue, unspecified
      2B63 Malignant neoplasms of gum
        2B63.0 Squamous cell carcinoma of gum
        2B63.Y Other specified malignant neoplasm of gum
        2B63.Z Malignant neoplasms of gum, unspecified
      2B64 Malignant neoplasms of floor of mouth
        2B64.0 Squamous cell carcinoma of floor of mouth
        2B64.Y Other specified malignant neoplasm of floor of mouth
        2B64.Z Malignant neoplasms of floor of mouth, unspecified
      2B65 Malignant neoplasms of palate
        2B65.0 Adenocarcinoma of palate
        2B65.1 Squamous cell carcinoma of palate
        2B65.Y Other specified malignant neoplasm of palate
        2B65.Z Malignant neoplasms of palate, unspecified
      2B66 Malignant neoplasms of other or unspecified parts of mouth
        2B66.0 Squamous cell carcinoma of other or unspecified parts of mouth
        2B66.Y Other specified malignant neoplasms of other or unspecified parts of mouth
        2B66.Z Malignant neoplasms of other or unspecified parts of mouth, unspecified
      2B67 Malignant neoplasms of parotid gland
        2B67.0 Adenocarcinoma of parotid gland
        2B67.1 Squamous cell carcinoma of parotid gland
        2B67.Y Other specified malignant neoplasms of parotid gland
        2B67.Z Malignant neoplasms of parotid gland, unspecified
      2B68 Malignant neoplasms of submandibular or sublingual glands
        2B68.0 Adenocarcinoma of submandibular or sublingual glands
        2B68.1 Squamous cell carcinoma of submandibular or sublingual glands
        2B68.2 Other specified malignant neoplasms of submandibular or sublingual glands
        2B68.Z Malignant neoplasms of submandibular or sublingual glands, unspecified
      2B69 Malignant neoplasms of tonsil
        2B69.0 Squamous cell carcinoma of tonsil
        2B69.1 Other specified malignant neoplasms of tonsil
        2B69.Z Malignant neoplasms of tonsil, unspecified
      2B6A Malignant neoplasms of oropharynx
        2B6A.0 Squamous cell carcinoma of oropharynx
        2B6A.Y Other specified malignant neoplasms of oropharynx
        2B6A.Z Malignant neoplasms of oropharynx, unspecified
      2B6B Malignant neoplasms of nasopharynx
        2B6B.0 Squamous cell carcinoma of nasopharynx
        2B6B.1 Malignant epithelial neoplasms of nasopharynx, unspecified type
        2B6B.2 Malignant neoplasms of pharyngeal tonsil
          2B6B.20 Squamous cell carcinoma of pharyngeal tonsil
          2B6B.21 Other or unspecified malignant epithelial neoplasm of pharyngeal tonsil
          2B6B.2Y Other specified malignant neoplasms of pharyngeal tonsil
          2B6B.2Z Malignant neoplasm of pharyngeal tonsil without mention of type
        2B6B.Y Other specified malignant neoplasms of nasopharynx
        2B6B.Z Malignant neoplasms of nasopharynx, unspecified
      2B6C Malignant neoplasms of piriform sinus
        2B6C.0 Squamous cell carcinoma of piriform sinus
        2B6C.Y Other specified malignant neoplasms of piriform sinus
        2B6C.Z Malignant neoplasms of piriform sinus, unspecified
      2B6D Malignant neoplasms of hypopharynx
        2B6D.0 Squamous cell carcinoma and variants of hypopharynx
        2B6D.Y Other specified malignant neoplasms of hypopharynx
        2B6D.Z Malignant neoplasms of hypopharynx, unspecified
      2B6E Malignant neoplasms of other or ill-defined sites in the lip, oral cavity or pharynx
        2B6E.0 Squamous cell carcinoma of other or ill-defined sites in the lip, oral cavity or pharynx
        2B6E.Y Other specified malignant neoplasms of other or ill-defined sites in the lip, oral cavity or pharynx
        2B6E.Z Malignant neoplasms of other or ill-defined sites in the lip, oral cavity or pharynx, unspecified
    Malignant neoplasms of digestive organs
      2B70 Malignant neoplasms of oesophagus
        2B70.0 Adenocarcinoma of oesophagus
          2B70.00 Barrett adenocarcinoma
          2B70.0Y Other specified adenocarcinoma of oesophagus
          2B70.0Z Adenocarcinoma of oesophagus, unspecified
        2B70.1 Squamous cell carcinoma of oesophagus
        2B70.Y Other specified malignant neoplasms of oesophagus
        2B70.Z Malignant neoplasms of oesophagus, unspecified
      2B71 Malignant neoplasms of oesophagogastric junction
        2B71.0 Adenocarcinoma of oesophagogastric junction
        2B71.Y Other specified malignant neoplasm of oesophagogastric junction
        2B71.Z Malignant neoplasms of oesophagogastric junction, unspecified
      2B72 Malignant neoplasms of stomach
        2B72.0 Adenocarcinoma of stomach
        2B72.1 Malignant neuroendocrine neoplasm of stomach
        2B72.Y Other specified malignant neoplasms of stomach
        2B72.Z Malignant neoplasms of stomach, unspecified
      Malignant neoplasms of intestine
        2B80 Malignant neoplasms of small intestine
          2B80.0 Malignant neoplasms of duodenum
            2B80.00 Adenocarcinoma of duodenum
            2B80.01 Neuroendocrine neoplasm of duodenum
            2B80.0Y Other specified malignant neoplasms of the duodenum
            2B80.0Z Malignant neoplasms of duodenum, unspecified
          2B80.1 Malignant neoplasms of jejunum or ileum
            2B80.10 Adenocarcinoma of jejunum or ileum
            2B80.11 Neuroendocrine neoplasms of jejunum or ileum
            2B80.1Y Other specified malignant neoplasms of jejunum or ileum
            2B80.1Z Malignant neoplasms of jejunum or ileum, unspecified
          2B80.2 Malignant neoplasms of small intestine, site unspecified
            2B80.20 Adenocarcinoma of small intestine, site unspecified
            2B80.21 Neuroendocrine neoplasms of small intestine, site unspecified
            2B80.2Y Other specified malignant neoplasms of small intestine, site unspecified
          2B80.Y Other specified malignant neoplasms of small intestine
          2B80.Z Malignant neoplasms of small intestine, unspecified
        2B81 Malignant neoplasms of appendix
          2B81.0 Adenocarcinoma of appendix
            2B81.00 Mucinous adenocarcinoma of appendix
          2B81.2 Neuroendocrine neoplasms of appendix
          2B81.Y Other specified malignant neoplasms of appendix
          2B81.Z Malignant neoplasms of appendix, unspecified
        Malignant neoplasms of large intestine
          2B90 Malignant neoplasms of colon
            2B90.0 Malignant neoplasm of ascending colon or right flexure of colon
              2B90.00 Adenocarcinoma of ascending colon or right flexure of colon
              2B90.0Y Other specified malignant neoplasm of ascending colon or right flexure of colon
              2B90.0Z Malignant neoplasm of ascending colon or right flexure of colon, unspecified
            2B90.1 Malignant neoplasm of descending colon or splenic flexure of colon
              2B90.10 Adenocarcinoma of descending colon or splenic flexure of colon
              2B90.1Y Other specified malignant neoplasm of descending colon or splenic flexure of colon
              2B90.1Z Malignant neoplasm of descending colon or splenic flexure of colon, unspecified
            2B90.2 Malignant neoplasm of transverse colon
              2B90.20 Adenocarcinoma of transverse colon
              2B90.2Y Other specified malignant neoplasm of transverse colon
              2B90.2Z Malignant neoplasm of transverse colon, unspecified
            2B90.3 Malignant neoplasm of sigmoid colon
              2B90.30 Adenocarcinoma of sigmoid colon
              2B90.3Y Other specified malignant neoplasm of sigmoid colon
              2B90.3Z Malignant neoplasm of sigmoid colon, unspecified
            2B90.Y Other specified malignant neoplasms of colon
            2B90.Z Malignant neoplasms of colon, unspecified
          2B91 Malignant neoplasms of rectosigmoid junction
            2B91.0 Adenocarcinoma of rectosigmoid junction
            2B91.Y Other specified malignant neoplasms of rectosigmoid junction
            2B91.Z Malignant neoplasms of rectosigmoid junction, unspecified
          2B92 Malignant neoplasms of rectum
            2B92.0 Adenocarcinomas of rectum
            2B92.1 Neuroendocrine neoplasms of rectum
            2B92.Y Other specified malignant neoplasms of rectum
            2B92.Z Malignant neoplasms of rectum, unspecified
          2B93 Malignant neoplasms of large intestine, site unspecified
            2B93.0 Adenocarcinoma of large intestine, site unspecified
            2B93.Y Other specified malignant neoplasms of large intestine, site unspecified
            2B93.Z Malignant neoplasms of large intestine, site and type unspecified
          2B9Y Other specified malignant neoplasms of large intestine
        2C00 Malignant neoplasms of anus or anal canal
          2C00.0 Adenocarcinoma of anus or anal canal
          2C00.1 Melanoma of anus or anal canal
          2C00.2 Neuroendocrine neoplasm of anus or anal canal
          2C00.3 Squamous cell carcinoma of anus or anal canal
          2C00.Y Other specified malignant neoplasms of anus or anal canal
          2C00.Z Malignant neoplasms of anus or anal canal, unspecified
        2C0Y Other specified malignant neoplasms of intestine
        2C0Z Malignant neoplasms of intestine, unspecified
      2C10 Malignant neoplasm of pancreas
        2C10.0 Adenocarcinoma of pancreas
        2C10.1 Neuroendocrine neoplasms of pancreas
        2C10.Y Other specified malignant neoplasms of pancreas
        2C10.Z Malignant neoplasm of pancreas, unspecified
      2C11 Malignant neoplasms of other or ill-defined digestive organs
        2C11.0 Adenocarcinoma of other or ill-defined digestive organs
        2C11.1 Mucinous carcinoma of other or ill-defined digestive organs
        2C11.2 Other specified malignant neoplasms of other or ill-defined digestive organs
        2C11.Z Malignant neoplasms of other or ill-defined digestive organs, unspecified
      2C12 Malignant neoplasms of liver or intrahepatic bile ducts
        2C12.0 Malignant neoplasm of liver
          2C12.00 Combined hepatocellular-cholangiocarcinoma
          2C12.01 Hepatoblastoma
          2C12.02 Hepatocellular carcinoma of liver
          2C12.03 Mesothelial carcinoma of liver
          2C12.0Y Other specified malignant neoplasm of liver
          2C12.0Z Malignant neoplasm of liver, unspecified
        2C12.1 Malignant neoplasm of intrahepatic bile ducts
          2C12.10 Intrahepatic cholangiocarcinoma
          2C12.1Y Other specified malignant neoplasms of intrahepatic bile ducts
          2C12.1Z Malignant neoplasm of intrahepatic bile ducts, unspecified
      2C13 Malignant neoplasms of gallbladder
        2C13.0 Adenocarcinoma of the gallbladder
        2C13.Y Other specified malignant neoplasm of gallbladder
        2C13.Z Malignant neoplasms of gallbladder, unspecified
      2C14 Malignant neoplasms of proximal biliary tract, cystic duct
        2C14.0 Adenocarcinoma of proximal biliary tract, cystic duct
        2C14.1 Mucinous cystic neoplasm with associated invasive carcinoma of cystic duct
        2C14.2 Neuroendocrine neoplasms of cystic duct
        2C14.Y Other specified malignant neoplasms of biliary tract, cystic duct
        2C14.Z Malignant neoplasms of proximal biliary tract, cystic duct, unspecified
      2C15 Malignant neoplasms of biliary tract, distal bile duct
        2C15.0 Adenocarcinoma of biliary tract, distal bile duct
        2C15.1 Mucinous cystic neoplasm with associated invasive carcinoma of distal bile duct
        2C15.2 Neuroendocrine neoplasms of distal bile duct
        2C15.Y Other specified malignant neoplasms of biliary tract, distal bile duct
        2C15.Z Malignant neoplasms of biliary tract, distal bile duct, unspecified
      2C16 Malignant neoplasms of ampulla of Vater
        2C16.0 Adenocarcinoma of ampulla of Vater
        2C16.1 Neuroendocrine neoplasms of ampulla of Vater
        2C16.Y Other specified malignant neoplasms of ampulla of Vater
        2C16.Z Malignant neoplasms of ampulla of Vater, unspecified
      2C17 Malignant neoplasms of other or unspecified parts of biliary tract
        2C17.0 Adenocarcinoma of other or unspecified parts of biliary tract
        2C17.1 Mucinous cystic neoplasm with associated invasive carcinoma of other or unspecified parts of biliary tract
        2C17.2 Neuroendocrine neoplasms of other or unspecified parts of biliary tract
        2C17.Y Other specified malignant neoplasms of overlapping lesion of biliary tract
        2C17.Z Malignant neoplasms of other or unspecified parts of biliary tract, unspecified
      2C18 Malignant neoplasms of perihilar bile duct
        2C18.0 Hilar cholangiocarcinoma
        2C18.1 Mucinous cystic neoplasm with associated invasive carcinoma of perihilar bile duct
        2C18.2 Neuroendocrine neoplasm of perihilar bile duct
        2C18.Y Other specified malignant neoplasms of perihilar bile duct
        2C18.Z Malignant neoplasms of perihilar bile duct, unspecified
      2C1Z Malignant neoplasms of digestive organs, unspecified
    Malignant neoplasms of middle ear, respiratory or intrathoracic organs
      2C20 Malignant neoplasms of nasal cavity
        2C20.0 Adenocarcinoma of nasal cavity
        2C20.1 Malignant neuroepitheliomatous neoplasm of nasal cavity
        2C20.2 Melanoma of nasal cavity
        2C20.3 Olfactory neuroblastoma
        2C20.4 Squamous cell carcinoma of nasal cavity
        2C20.Y Other specified malignant neoplasm of nasal cavity
        2C20.Z Malignant neoplasms of nasal cavity, unspecified
      2C21 Malignant neoplasms of middle ear
        2C21.0 Adenocarcinoma of middle ear
        2C21.1 Squamous cell carcinoma of middle ear
        2C21.2 Unspecified malignant epithelial neoplasm of middle ear
        2C21.Y Other specified malignant neoplasm of middle ear
        2C21.Z Malignant neoplasms of middle ear, unspecified
      2C22 Malignant neoplasms of accessory sinuses
        2C22.0 Adenocarcinoma of accessory sinuses
        2C22.1 Squamous cell carcinoma of accessory sinuses
          2C22.10 Squamous cell carcinoma of sphenoidal sinus
          2C22.1Y Squamous cell carcinoma of other specified accessory sinuses
        2C22.2 Malignant epithelial neoplasms of accessory sinuses, unspecified type
        2C22.3 Melanomas of accessory sinuses
        2C22.Y Other specified malignant neoplasms of accessory sinuses
        2C22.Z Malignant neoplasms of accessory sinuses, unspecified
      2C23 Malignant neoplasms of larynx
        2C23.1 Malignant neoplasms of glottis of larynx
          2C23.10 Squamous cell carcinoma of larynx, glottis
          2C23.1Y Other specified malignant neoplasms of larynx, glottis
          2C23.1Z Malignant neoplasms of glottis of larynx, unspecified
        2C23.2 Malignant neoplasms of supraglottis of larynx
          2C23.20 Squamous cell carcinoma of larynx, supraglottis
          2C23.2Y Other specified malignant neoplasms of larynx, supraglottis
          2C23.2Z Malignant neoplasms of supraglottis of larynx, unspecified
        2C23.3 Malignant neoplasms of subglottis of larynx
          2C23.30 Squamous cell carcinoma of larynx, subglottis
          2C23.31 Adenocarcinoma of larynx, subglottis
          2C23.3Y Other specified malignant neoplasms of subglottis of larynx
          2C23.3Z Malignant neoplasms of subglottis of larynx, unspecified
        2C23.4 Malignant neoplasm of laryngeal cartilage
        2C23.5 Malignant neoplasm of overlapping lesion of larynx
        2C23.Z Malignant neoplasms of larynx, unspecified
      2C24 Malignant neoplasms of trachea
        2C24.0 Adenocarcinoma of trachea
        2C24.1 Squamous cell carcinoma of trachea
        2C24.2 Malignant epithelial neoplasms of trachea, unspecified type
        2C24.Y Other specified malignant neoplasms of trachea
        2C24.Z Malignant neoplasms of trachea, unspecified
      2C25 Malignant neoplasms of bronchus or lung
        2C25.0 Adenocarcinoma of bronchus or lung
        2C25.1 Small cell carcinoma of bronchus or lung
        2C25.2 Squamous cell carcinoma of bronchus or lung
        2C25.3 Large cell carcinoma of bronchus or lung
        2C25.4 Carcinoid or other malignant neuroendocrine neoplasms of bronchus or lung
        2C25.5 Unspecified malignant epithelial neoplasm of bronchus or lung
        2C25.Y Other specified malignant neoplasms of bronchus or lung
        2C25.Z Malignant neoplasms of bronchus or lung, unspecified
      2C26 Malignant neoplasms of the pleura
        2C26.0 Mesothelioma of pleura
        2C26.Y Other specified malignant neoplasms of the pleura
        2C26.Z Malignant neoplasms of the pleura, unspecified
      2C27 Malignant neoplasms of thymus
        2C27.0 Carcinoma of thymus
        2C27.1 Carcinoid tumour or other neuroendocrine neoplasms of thymus
        2C27.2 Thymoma
        2C27.Y Other specified malignant neoplasms of thymus
        2C27.Z Malignant neoplasms of thymus, unspecified
      2C28 Malignant neoplasms of heart or mediastinum
        2C28.0 Malignant germ cell neoplasms of heart or mediastinum
        2C28.1 Other specified malignant neoplasms of heart or mediastinum
        2C28.Z Malignant neoplasms of heart or mediastinum, unspecified
      2C29 Malignant neoplasms of other or ill-defined sites in the respiratory system or intrathoracic organs
        2C29.0 Squamous cell carcinomas of other and ill-defined sites in the respiratory system or intrathoracic organs
        2C29.1 Other specified malignant neoplasms of other or ill-defined sites in the respiratory system or intrathoracic organs
        2C29.Z Malignant neoplasms of other or ill-defined sites in the respiratory system or intrathoracic organs, unspecified
    Malignant neoplasms of skin
      2C30 Melanoma of skin
        2C30.0 Superficial spreading melanoma, primary
        2C30.1 Nodular melanoma, primary
        2C30.2 Lentigo maligna melanoma, primary
        2C30.3 Acral lentiginous melanoma, primary
        2C30.Y Other specified melanoma of skin
        2C30.Z Melanoma of skin, unspecified
      2C31 Squamous cell carcinoma of skin
        2C31.0 Verrucous squamous cell carcinoma of skin
        2C31.1 Keratoacanthoma
        2C31.Z Cutaneous squamous cell carcinoma
      2C32 Basal cell carcinoma of skin
        2C32.0 Nodular basal cell carcinoma of skin
        2C32.1 Sclerosing basal cell carcinoma of skin
        2C32.2 Superficial basal cell carcinoma of skin
        2C32.Y Other specified basal cell carcinoma of skin
        2C32.Z Basal cell carcinoma of skin, unspecified
      2C33 Adnexal carcinoma of skin
      2C34 Cutaneous neuroendocrine carcinoma
      2C35 Cutaneous sarcoma
      2C3Y Other specified malignant neoplasms of skin
      2C3Z Malignant neoplasm of skin of unknown or unspecified type
    Malignant neoplasms of peripheral nerves or autonomic nervous system
      2C40 Malignant neuroepitheliomatous neoplasms of peripheral nerves or autonomic nervous system
      2C41 Malignant perineurioma
      2C4Y Other specified malignant neoplasms of peripheral nerves or autonomic nervous system
      2C4Z Malignant neoplasms of peripheral nerves or autonomic nervous system, unspecified
    Malignant neoplasms of retroperitoneum, peritoneum or omentum
      2C50 Malignant neoplasms of retroperitoneum
        2C50.0 Cystic, mucinous or serous carcinoma of retroperitoneum
        2C50.Y Other specified malignant neoplasms of retroperitoneum
        2C50.Z Malignant neoplasms of retroperitoneum, unspecified
      2C51 Malignant neoplasms of peritoneum
        2C51.0 Adenocarcinomas of peritoneum
        2C51.1 Cystic, mucinous or serous carcinoma of peritoneum
        2C51.2 Mesotheliomas of peritoneum
          2C51.20 Mesothelioma of mesocolon
          2C51.21 Mesothelioma of mesentery
          2C51.2Y Mesotheliomas of other specified sites of peritoneum
          2C51.2Z Mesotheliomas of peritoneum, site unspecified
        2C51.Y Other specified malignant neoplasms of peritoneum
        2C51.Z Malignant neoplasms of peritoneum, unspecified
      2C52 Malignant neoplasms of omentum
        2C52.0 Cystic, mucinous or serous carcinoma of omentum
        2C52.Y Other specified malignant neoplasms of omentum
        2C52.Z Malignant neoplasms of omentum, unspecified
      2C53 Malignant neoplasm involving overlapping sites of retroperitoneum, peritoneum or omentum
        2C53.0 Adenocarcinoma involving overlapping sites of retroperitoneum, peritoneum or omentum
        2C53.1 Mesothelioma involving overlapping sites of retroperitoneum, peritoneum or omentum
        2C53.Y Other specified malignant neoplasm involving overlapping sites of retroperitoneum, peritoneum or omentum
        2C53.Z Malignant neoplasm involving overlapping sites of retroperitoneum, peritoneum or omentum, unspecified
    Malignant neoplasms of breast
      2C60 Carcinoma of breast, specialised type
      2C61 Invasive carcinoma of breast
        2C61.0 Invasive ductal carcinoma of breast
        2C61.1 Invasive lobular carcinoma of breast
        2C61.2 Invasive pleomorphic lobular carcinoma of breast
        2C61.3 Invasive carcinoma of breast with mixed ductal and lobular features
        2C61.4 Invasive carcinoma of breast, unidentifiable type
        2C61.Y Other invasive carcinoma of breast
        2C61.Z Invasive carcinoma of breast, unspecified
      2C62 Inflammatory carcinoma of breast
      2C63 Malignant phyllodes tumour of breast
      2C64 Solid papillary carcinoma of breast with evidence of invasion
      2C65 Hereditary breast and ovarian cancer syndrome
      2C6Y Other specified malignant neoplasms of breast
      2C6Z Malignant neoplasms of breast, unspecified
    Malignant neoplasms of female genital organs
      2C70 Malignant neoplasms of vulva
        2C70.0 Basal cell carcinoma of vulva
        2C70.1 Melanoma of vulva
        2C70.2 Squamous cell carcinoma of vulva
        2C70.Y Other specified malignant neoplasms of vulva
        2C70.Z Malignant neoplasms of vulva, unspecified
      2C71 Malignant neoplasms of vagina
        2C71.0 Adenocarcinoma of vagina
        2C71.1 Melanoma of vagina
        2C71.2 Squamous cell carcinoma of vagina
        2C71.Y Other specified malignant neoplasms of vagina
        2C71.Z Malignant neoplasms of vagina, unspecified
      2C72 Malignant neoplasms of uterine ligament, parametrium, or uterine adnexa
        2C72.0 Adenocarcinoma of uterine ligament, parametrium, or uterine adnexa
        2C72.1 Mucinous or serous carcinoma of uterine ligament, parametrium, or uterine adnexa
        2C72.3 Carcinosarcomas of uterine ligament, parametrium, or uterine adnexa
        2C72.Y Other specified malignant neoplasms of uterine ligament, parametrium, or uterine adnexa
        2C72.Z Malignant neoplasms of uterine ligament, parametrium, or uterine adnexa, unspecified
      2C73 Malignant neoplasms of ovary
        2C73.0 Carcinomas of ovary
          2C73.00 Clear cell adenocarcinoma of ovary
          2C73.01 Endometrioid adenocarcinoma of ovary
          2C73.02 Low grade serous adenocarcinoma of ovary
          2C73.03 High grade serous adenocarcinoma of ovary
          2C73.04 Mucinous adenocarcinoma of ovary
          2C73.0Y Other specified carcinomas of ovary
          2C73.0Z Carcinomas of ovary, unspecified
        2C73.1 Dysgerminoma of ovary
        2C73.2 Granulosa cell malignant tumour of ovary
        2C73.3 Malignant teratoma of ovary
        2C73.4 Serous cystadenoma, borderline malignancy of ovary
        2C73.5 Endodermal sinus tumour, unspecified site, female
        2C73.Y Other specified malignant neoplasms of the ovary
        2C73.Z Malignant neoplasms of ovary, unspecified
      2C74 Malignant neoplasms of fallopian tube
        2C74.0 Adenocarcinoma of fallopian tube
        2C74.Y Other specified malignant neoplasms of fallopian tube
        2C74.Z Malignant neoplasms of fallopian tube, unspecified
      2C75 Malignant neoplasms of placenta
        2C75.0 Malignant trophoblastic neoplasms of placenta
        2C75.Y Other specified malignant neoplasms of placenta
        2C75.Z Malignant neoplasms of placenta, unspecified
      2C76 Malignant neoplasms of corpus uteri
        2C76.0 Endometrial endometrioid adenocarcinoma
        2C76.1 Endometrial mucinous adenocarcinoma
        2C76.2 Endometrial clear cell adenocarcinoma
        2C76.3 Endometrial serous adenocarcinoma
        2C76.4 Endometrial mixed adenocarcinoma
          2C76.40 Endometrial squamous cell carcinoma
          2C76.41 Endometrial small cell carcinoma
          2C76.42 Endometrial undifferentiated carcinoma
          2C76.43 Carcinosarcoma of uterus
          2C76.4Z Endometrial mixed adenocarcinoma, unspecified
        2C76.Y Other specified malignant neoplasms of corpus uteri
        2C76.Z Malignant neoplasms of corpus uteri, unspecified
      2C77 Malignant neoplasms of cervix uteri
        2C77.0 Squamous cell carcinoma of cervix uteri
        2C77.1 Adenocarcinoma of cervix uteri
        2C77.2 Adenosquamous carcinoma of cervix uteri
        2C77.3 Neuroendocrine carcinoma of cervix uteri
        2C77.Y Other specified malignant neoplasms of cervix uteri
        2C77.Z Malignant neoplasms of cervix uteri, unspecified
      2C78 Malignant neoplasms of uterus, part not specified
      2C79 Malignant neoplasm involving overlapping sites of female genital organs
      2C7Y Other specified malignant neoplasms of female genital organs
      2C7Z Malignant neoplasms of female genital organs, unspecified
    Malignant neoplasms of male genital organs
      2C80 Malignant neoplasms of testis
        2C80.2 Germ cell tumour of testis
        2C80.Y Other specified malignant neoplasms of testis
        2C80.Z Malignant neoplasms of testis, unspecified
      2C81 Malignant neoplasms of penis
        2C81.0 Squamous cell carcinoma of penis
        2C81.1 Melanoma of penis
        2C81.Y Other specified malignant neoplasm of penis
        2C81.Z Malignant neoplasms of penis, unspecified
      2C82 Malignant neoplasms of prostate
        2C82.0 Adenocarcinoma of prostate
        2C82.Y Other specified malignant neoplasms of prostate
        2C82.Z Malignant neoplasms of prostate, unspecified
      2C83 Malignant neoplasms of scrotum
        2C83.0 Squamous cell carcinoma of scrotum
        2C83.Y Other specified malignant neoplasms of scrotum
        2C83.Z Malignant neoplasms of scrotum, unspecified
      2C84 Malignant neoplasms of other specified male genital organs
      2C8Z Malignant neoplasms of male genital organs, unspecified
    Malignant neoplasms of urinary tract
      2C90 Malignant neoplasms of kidney, except renal pelvis
        2C90.0 Renal cell carcinoma of kidney, except renal pelvis
        2C90.Y Other specified malignant neoplasms of kidney, except renal pelvis
        2C90.Z Malignant neoplasms of kidney, except renal pelvis, unspecified
      2C91 Malignant neoplasms of renal pelvis
        2C91.0 Urothelial carcinoma of renal pelvis
        2C91.Y Other specified malignant neoplasms of renal pelvis
        2C91.Z Malignant neoplasms of renal pelvis, unspecified
      2C92 Malignant neoplasms of ureter
        2C92.0 Urothelial carcinoma of ureter
        2C92.Y Other specified malignant neoplasms of ureter
        2C92.Z Malignant neoplasms of ureter, unspecified
      2C93 Malignant neoplasms of urethra or paraurethral gland
        2C93.0 Adenocarcinoma of urethra or paraurethral gland
        2C93.1 Squamous cell carcinoma of urethra or paraurethral gland
        2C93.2 Urothelial carcinoma of urethra or paraurethral gland
        2C93.Y Other specified malignant neoplasms of urethra or paraurethral gland
        2C93.Z Malignant neoplasms of urethra or paraurethral gland, unspecified
      2C94 Malignant neoplasms of bladder
        2C94.0 Adenocarcinoma of urinary bladder
        2C94.1 Squamous cell carcinoma of urinary bladder
        2C94.2 Urothelial carcinoma of bladder
        2C94.Y Other specified malignant neoplasms of bladder
        2C94.Z Malignant neoplasms of bladder, unspecified
      2C95 Malignant neoplasm involving overlapping sites of urinary organs
        2C95.0 Adenocarcinoma involving overlapping sites of urinary organs
        2C95.1 Squamous cell carcinomas involving overlapping sites of urinary organs
        2C95.2 Urothelial carcinoma involving overlapping sites of urinary organs
        2C95.Y Other specified malignant neoplasms of overlapping lesion of urinary organs
        2C95.Z Malignant neoplasm involving overlapping sites of urinary organs, unspecified
      2C9Y Other specified malignant neoplasms of urinary tract
      2C9Z Malignant neoplasms of urinary tract, unspecified
    Malignant neoplasms of eye or ocular adnexa
      2D00 Malignant neoplasm of conjunctiva
        2D00.0 Melanoma of conjunctiva
        2D00.1 Malignant neoplasm of caruncle
        2D00.2 Squamous cell carcinoma of conjunctiva
        2D00.Y Other specified malignant neoplasm of conjunctiva
        2D00.Z Malignant neoplasm of conjunctiva, unspecified
      2D01 Malignant neoplasm of cornea
        2D01.0 Melanoma of cornea
        2D01.1 Squamous cell carcinoma of cornea
        2D01.Y Other specified malignant neoplasms of cornea
        2D01.Z Malignant neoplasm of cornea, unspecified
      2D02 Malignant neoplasm of retina
        2D02.0 Adenocarcinoma of retinal pigment epithelium
        2D02.1 Malignant neuroepithelial tumours of retina
        2D02.2 Retinoblastoma
        2D02.Y Other specified malignant neoplasm of retina
        2D02.Z Malignant neoplasm of retina, unspecified
      2D03 Malignant neoplasm of lacrimal apparatus
        2D03.0 Adenocarcinoma of the lacrimal apparatus
        2D03.1 Mucoepidermoid carcinoma of lacrimal apparatus
        2D03.2 Squamous cell carcinoma of the lacrimal apparatus
        2D03.Y Other specified malignant neoplasm of lacrimal apparatus
        2D03.Z Malignant neoplasm of lacrimal apparatus, unspecified
      2D04 Malignant neoplasm of orbit
      2D05 Malignant neoplasm of choroid
        2D05.0 Melanoma of choroid
        2D05.Y Other specified malignant neoplasm of choroid
        2D05.Z Malignant neoplasm of choroid, unspecified
      2D06 Malignant neoplasm of ciliary body
        2D06.0 Adenocarcinoma of ciliary epithelium
        2D06.1 Malignant medulloepithelioma of ciliary body
        2D06.3 Malignant neuroepithelial tumours of ciliary body
        2D06.4 Melanoma of ciliary body
        2D06.Y Other specified malignant neoplasm of ciliary body
        2D06.Z Malignant neoplasm of ciliary body, unspecified
      2D07 Malignant neoplasm of iris
        2D07.0 Adenocarcinoma of iris epithelium
        2D07.1 Malignant neuroepithelial tumours of iris
        2D07.2 Melanoma of iris
        2D07.Y Other specified malignant neoplasm of iris
        2D07.Z Malignant neoplasm of iris, unspecified
      2D0Y Other specified malignant neoplasms of eye or ocular adnexa
      2D0Z Malignant neoplasms of eye or ocular adnexa, unspecified
    Malignant neoplasms of endocrine glands
      2D10 Malignant neoplasms of thyroid gland
        2D10.0 Follicular carcinoma of thyroid gland
        2D10.1 Papillary carcinoma of thyroid gland
        2D10.2 Poorly differentiated carcinoma of thyroid gland
        2D10.3 Undifferentiated carcinoma of thyroid gland
        2D10.4 Medullary carcinoma of thyroid gland
        2D10.Y Other specified malignant neoplasms of thyroid gland
        2D10.Z Malignant neoplasms of thyroid gland, unspecified
      2D11 Malignant neoplasms of adrenal gland
